Pathway figure: Proposed model of the role of the PMCA1 protein in regulating insulin-induced Akt phosphorylation
Paper: ATP2B1 gene Silencing Increases Insulin Sensitivity through Facilitating Akt Activation via the Ca2+/calmodulin Signaling Pathway and Ca2+-associated eNOS Activation in Endothelial Cells. Yang Long, et al. Int J Biol Sci. 2017;13(9):1203-1212. PMC5666335, Figure 5
Automatic matches of the figure's words to Homo sapiens gene names (unchecked): AKT2, PIK3R6, ATP2B1, AKT1, NOS3, PIK3R5, AKT3, PIK3CD, PIK3R3, IRS1, PIK3R4, PIK3CA, KRIT1, PIK3CB, PIK3CG

Caption: Proposed model of the role of the PMCA1 protein in regulating insulin-induced Akt phosphorylation. ATP2B1 gene silencing, which results in decreased expression of the PMCA1 protein, leads to enhanced intracellular Ca2+ concentrations in endothelial cells. Enhanced Ca2+ concentrations by ATP2B1 gene silencing facilitate insulin-induced Akt activation through Ca2+/calmodulin signaling pathway. Moreover, ATP2B1 gene silencing results in greater insulin-induced eNOS activity via the Ca2+/calmodulin signaling pathway. Additionally, the Ca2+-associated activation of eNOS was involved in modifying insulin sensitivity in ATP2B1-silenced HUVECs. ATP2B1: ATPase plasma membrane Ca2+ transporting 1; PMCA1: Plasma Membrane Calcium ATPase 1; IR: insulin receptor; IRS1: insulin receptor substrate 1; CaM: calmodulin; Akt: protein kinase B; eNOS: endothelial nitric oxide synthase; NO: nitric oxide; PM: plasma membrane; PIP2: Phosphatidylinositol-4, 5-biphosphate; PIP3: Phosphatidylinositol-3, 4, 5-triphosphate; PI3K: Phosphatidylinositol 3-Kinase.
